IRAK1 (interleukin-1 receptor-associated kinase 1)
Signalling relations curated in SPIKE. Organism: Homo sapiens.

Member of: IRAK1:IRAK4:MyD88:activated TLR4 (complex); IRAK1-P(n):TRAF6 (complex); IRAKs (family)
Upstream: mir146 fam inhibits (-) IRAK1 by mrna stability [Ma 2011, PMID 21502305] [Hou 2009, PMID 19596990]
Upstream: IRAK4 activates (+) IRAK1 by phosphorylation [Li 2010, PMID 19775907] [Li, S 2002, PMID 11960013]
Upstream: IRAK1 activates (+) IRAK1 by phosphorylation [Li, S 2002, PMID 11960013]
Downstream: IRAK1 activates (+) IRAK1:IRAK4:MyD88:activated TLR4 by phosphorylation. Third, IRAK-1 autophosphorylates several times in the proline-, serine-, and threonine-rich ProST region between the N-terminal death domain and kinase domain. The five IRAK1 phosphorylation sites annotated in this reaction are predicted to occur in the molecule's ProST region which was identified in [PMID: 14625308]. While there is no direct confirmation as to the precise amino acid position of each phosphorylation site, the five sample positions selected here represent positions where phosphorylation is extremely likely.Generated from reactome catalysis kinase_activity_of_IRAK1_Splice_variant_1_phosphorylated_at_T209_and_T387__cytosol_ and reaction Multiple IRAK1 autophosphorylation steps [Kollewe, C 2004, PMID 14625308]
Downstream: IRAK1 activates (+) IRF7 by phosphorylation [O'Neill 2007, PMID 17457343]
Downstream: IRAK1 activates (+) IRAK2 by phosphorylation [Wesche 1999, PMID 10383454]
Downstream: IRAK1 activates (+) IRAK3 by phosphorylation [Wesche 1999, PMID 10383454]
Downstream: IRAK1 activates (+) TOLLIP by phosphorylation [Zhang 2002, PMID 11751856]
Downstream: IRAK1 activates (+) IRAK1 by phosphorylation [Li, S 2002, PMID 11960013]
Interacts with: MAP3K7 [PMID 12242293]; BTK [PMID 12724322]; PELI3 (Y2H) [PMID 16884718, 17145710]; IL1R1 [PMID 16024789]; MYD88 (Y2H) [PMID 10383454, 16024789, 17145710]; PELI2 (Y2H) [PMID 16884718, 17145710]; PELI1 (Y2H) [PMID 12496252, 16884718, 17145710]; IRAK3 (Y2H) [PMID 10383454, 17145710]; UBC (IP) [PMID 16884718]; TAB1 (Y2H) [PMID 14743216, 17145710]; IL1RAP [PMID 9374458]; TOLLIP (IP) [PMID 16713569]; TRAF6 (Y2H) [PMID 10383454, 11518704, 17145710]; TRAF1 [PMID 10346818]; IRAK4 (Y2H) [PMID 17145710]; IRAK2 (Y2H) [PMID 10383454, 17145710]; IRAK1 (IP) [PMID 10383454]; IRAK1 (IP) [PMID 10383454]